Curated chemical-gene interactions, Comparative Toxicogenomics Database (part 42 of 50)
Organism: Mus musculus

- the compound results in increased macrophage activation involved in immune response, in Macrophages, Cell Line (PMID 22494059)
- CRT 0066101 inhibits the reaction [the compound results in increased macrophage migration], in Lung (PMID 37182445)
- CRT 0066101 inhibits the reaction [[the compound results in increased macrophage migration] which results in increased expression of ADGRE1 protein], in Lung (PMID 37182445)
- Dexamethasone inhibits the reaction [the compound results in increased macrophage migration], in Lung (PMID 31860763)
- eriodictyol inhibits the reaction [the compound results in increased macrophage migration], in Lung (PMID 31860763)
- goniothalamin inhibits the reaction [the compound results in increased macrophage migration], in Lung (PMID 37477137)
- [the compound co-treated with Hexachlorocyclohexane] results in decreased macrophage migration, in Pulmonary Alveoli, Macrophages (PMID 28177269)
- the compound results in decreased macrophage migration, in Pulmonary Alveoli, Macrophages (PMID 28177269)
- [the compound results in increased activity of MPO protein] which results in increased macrophage migration, in Lung (PMID 37477137)
- the compound results in increased macrophage migration, in Lung (PMID 31860763, 37182445, 37477137)
- [the compound results in increased macrophage migration] which results in increased expression of ADGRE1 protein, in Lung (PMID 37182445)
- Dexamethasone inhibits the reaction [[IL10 protein co-treated with the compound] results in increased macrophage proliferation], in Peritoneum (PMID 37177863)
- Dexamethasone inhibits the reaction [the compound results in increased macrophage proliferation], in Peritoneum (PMID 37177863)
- IL10 protein affects the reaction [TNFRSF1A protein affects the reaction [the compound results in increased macrophage proliferation]], in Peritoneum (PMID 37177863)
- [IL10 protein co-treated with the compound] results in increased macrophage proliferation, in Peritoneum (PMID 37177863)
- the compound results in increased macrophage proliferation, in Peritoneum (PMID 37177863)
- TLR4 protein affects the reaction [[IL10 protein co-treated with the compound] results in increased macrophage proliferation], in Peritoneum (PMID 37177863)
- TLR4 protein affects the reaction [the compound results in increased macrophage proliferation], in Peritoneum (PMID 37177863)
- TLR4 protein affects the reaction [TNFRSF1A protein affects the reaction [the compound results in increased macrophage proliferation]], in Peritoneum (PMID 37177863)
- [TLR4 protein co-treated with TNFRSF1A protein] affects the reaction [[IL10 protein co-treated with the compound] results in increased macrophage proliferation], in Peritoneum (PMID 37177863)
- TNFRSF1A protein affects the reaction [Dexamethasone inhibits the reaction [[IL10 protein co-treated with the compound] results in increased macrophage proliferation]], in Peritoneum (PMID 37177863)
- TNFRSF1A protein affects the reaction [the compound results in increased macrophage proliferation], in Peritoneum (PMID 37177863)
- TNFRSF1A protein affects the reaction [TLR4 protein affects the reaction [[IL10 protein co-treated with the compound] results in increased macrophage proliferation]], in Peritoneum (PMID 37177863)
- TNFRSF1A protein affects the reaction [TLR4 protein affects the reaction [the compound results in increased macrophage proliferation]], in Peritoneum (PMID 37177863)
- [TNFRSF1A protein co-treated with TLR4 protein] affects the reaction [the compound results in increased macrophage proliferation], in Peritoneum (PMID 37177863)
- 1,1-dimethylbutyl-1-deoxy-Delta(9)-THC inhibits the reaction [the compound affects maintenance of blood-brain barrier], in Brain (PMID 22442067)
- 1-(4-(1,1-dimethylheptyl)-2,6-dimethoxyphenyl)-3-methylcyclohexanol inhibits the reaction [the compound affects maintenance of blood-brain barrier], in Brain (PMID 22442067)
- 3-(4-chlorophenylselanyl)-1-methyl-1H-indole inhibits the reaction [[the compound results in decreased maintenance of blood-brain barrier] which results in increased abundance of Evans Blue], in Blood-Brain Barrier (PMID 33038329)
- the compound affects maintenance of blood-brain barrier, in Brain (PMID 22442067)
- the compound results in decreased maintenance of blood-brain barrier, in Blood-Brain Barrier (PMID 33038329)
- [the compound results in decreased maintenance of blood-brain barrier] which results in increased abundance of Evans Blue, in Blood-Brain Barrier (PMID 33038329)
- [the compound co-treated with IFNG protein] results in increased MAPK cascade, in Macrophages, Cell Line (PMID 11529938)
- the compound results in increased MAPK cascade, in Colon, Cell Line, Tumor (PMID 18789402)
- alpha-Tocopherol inhibits the reaction [the compound results in increased membrane lipid catabolic process], in Liver (PMID 2916180)
- coenzyme Q10 inhibits the reaction [the compound results in increased membrane lipid catabolic process], in Liver (PMID 2916180)
- liensinine inhibits the reaction [[the compound results in increased membrane lipid catabolic process] which results in increased abundance of Malondialdehyde], in Liver (PMID 38692452)
- [the compound affects membrane lipid catabolic process] which results in increased abundance of Malondialdehyde, in Kidney (PMID 38135199)
- the compound results in increased membrane lipid catabolic process, in Liver (PMID 16313497, 2916180)
- the compound results in increased membrane lipid catabolic process, in Cell Line, Microglia (PMID 35099110)
- [the compound results in increased membrane lipid catabolic process] which results in increased abundance of Malondialdehyde, in Liver (PMID 38692452)
- lycium barbarum polysaccharide inhibits the reaction [the compound results in increased membrane lipid catabolic process], in Cell Line, Microglia (PMID 35099110)
- malvidin inhibits the reaction [[the compound affects membrane lipid catabolic process] which results in increased abundance of Malondialdehyde], in Kidney (PMID 38135199)
- Melatonin inhibits the reaction [the compound results in increased membrane lipid catabolic process], in Liver (PMID 16313497)
- the compound affects memory (PMID 37815058)
- palmatine inhibits the reaction [the compound affects memory] (PMID 37815058)
- the compound results in decreased microglia development, in Cerebral Cortex, Microglia (PMID 31270303)
- 3,3'-diindolylmethane inhibits the reaction [the compound results in increased microglial cell activation], in Microglia, Cell Line (PMID 24162184)
- 3,3'-diindolylmethane inhibits the reaction [the compound results in increased microglial cell activation], in Dentate Gyrus, Microglia (PMID 24162184)
- Acetylcysteine inhibits the reaction [NOX4 protein promotes the reaction [[the compound co-treated with IFNG1 protein] results in increased microglial cell activation]], in Microglia, Cell Line, Transformed (PMID 36762617)
- [IFNG protein co-treated with the compound] results in increased microglial cell activation, in Microglia, Cell Line (PMID 37019307)
- [the compound co-treated with IFNG1 protein] results in increased microglial cell activation, in Microglia, Cell Line, Transformed (PMID 36762617)
- [the compound co-treated with Paraquat] results in increased microglial cell activation, in Substantia Nigra, Microglia (PMID 32247534)
- the compound results in increased microglial cell activation, in Microglia, Cell Line (PMID 24162184)
- the compound results in increased microglial cell activation, in Dentate Gyrus, Microglia (PMID 24162184)
- the compound results in increased microglial cell activation, in Hippocampus (PMID 32014511)
- the compound results in increased microglial cell activation, in Parietal Lobe (PMID 32014511)
- the compound results in increased microglial cell activation, in Pars Compacta (PMID 29338785)
- the compound results in increased microglial cell activation, in Microglia, Cell Line, Transformed (PMID 27246103)
- the compound results in increased microglial cell activation, in Brain (PMID 36762617)
- [the compound results in increased microglial cell activation] which results in increased expression of AIF1 protein, in Pars Compacta (PMID 29338785)
- [the compound results in increased microglial cell activation] which results in increased expression of CD86 protein, in Pars Compacta (PMID 29338785)
- LRRK2 protein affects the reaction [[the compound co-treated with Paraquat] results in increased microglial cell activation], in Substantia Nigra, Microglia (PMID 32247534)
- NOX4 protein promotes the reaction [[the compound co-treated with IFNG1 protein] results in increased microglial cell activation], in Microglia, Cell Line, Transformed (PMID 36762617)
- VCE-003 inhibits the reaction [the compound results in increased microglial cell activation], in Pars Compacta (PMID 29338785)
- VCE-003 inhibits the reaction [[the compound results in increased microglial cell activation] which results in increased expression of AIF1 protein], in Pars Compacta (PMID 29338785)
- VCE-003 inhibits the reaction [[the compound results in increased microglial cell activation] which results in increased expression of CD86 protein], in Pars Compacta (PMID 29338785)
- [Ethylene Chlorohydrin co-treated with the compound] results in decreased mitochondrial proton-transporting ATP synthase complex, in Liver, Mitochondria (PMID 31499194)
- Sirolimus inhibits the reaction [[Ethylene Chlorohydrin co-treated with the compound] results in decreased mitochondrial proton-transporting ATP synthase complex], in Liver, Mitochondria (PMID 31499194)
- [Ethylene Chlorohydrin co-treated with the compound] results in decreased mitochondrial respiratory chain complex I, in Liver, Mitochondria (PMID 31499194)
- Sirolimus inhibits the reaction [[Ethylene Chlorohydrin co-treated with the compound] results in decreased mitochondrial respiratory chain complex I], in Liver, Mitochondria (PMID 31499194)
- [Ethylene Chlorohydrin co-treated with the compound] results in decreased mitochondrial respiratory chain complex III, in Liver, Mitochondria (PMID 31499194)
- Sirolimus inhibits the reaction [[Ethylene Chlorohydrin co-treated with the compound] results in decreased mitochondrial respiratory chain complex III], in Liver, Mitochondria (PMID 31499194)
- the compound affects monocyte homeostasis, in Blood (PMID 33038329)
- LRRK2 protein affects the reaction [[Paraquat co-treated with the compound] results in decreased motor behavior] (PMID 32247534)
- [Paraquat co-treated with the compound] results in decreased motor behavior (PMID 32247534)
- [[Air Pollutants results in increased abundance of Particulate Matter] which co-treated with the compound] results in increased muscle atrophy, in Stomach (PMID 35098763)
- the compound results in increased muscle atrophy, in Stomach (PMID 35098763)
- [the compound binds to TLR4 protein] which results in increased MyD88-dependent toll-like receptor 4 signaling pathway, in RAW 264.7 Cells (PMID 34029560)
- morroniside inhibits the reaction [[the compound binds to TLR4 protein] which results in increased MyD88-dependent toll-like receptor 4 signaling pathway], in RAW 264.7 Cells (PMID 34029560)
- the compound results in decreased NADH dehydrogenase (ubiquinone) activity, in RAW 264.7 Cells (PMID 30261164)
- sesamol inhibits the reaction [the compound results in decreased NADH dehydrogenase (ubiquinone) activity], in RAW 264.7 Cells (PMID 30261164)
- zinc protoporphyrin inhibits the reaction [sesamol inhibits the reaction [the compound results in decreased NADH dehydrogenase (ubiquinone) activity]], in RAW 264.7 Cells (PMID 30261164)
- 3-(3-pyridinyl)-1-(4-pyridinyl)-2-propen-1-one inhibits the reaction [the compound results in increased necrotic cell death], in Myocardium (PMID 30776389)
- [the compound co-treated with bavachinin] results in increased necrotic cell death, in Liver (PMID 38969277)
- the compound results in increased necrotic cell death, in Myocardium (PMID 30776389)
- the compound results in increased necrotic cell death, in Brain, Neurons (PMID 37815058)
- N-(1,2,3,5,6,7-hexahydro-S-indacen-4-ylcarbamoyl)-4-(2-hydroxy-2-propanyl)-2-furansulfonamide inhibits the reaction [[the compound co-treated with bavachinin] results in increased necrotic cell death], in Liver (PMID 38969277)
- palmatine inhibits the reaction [the compound results in increased necrotic cell death], in Brain, Neurons (PMID 37815058)
- [triptolide co-treated with the compound] results in increased necrotic cell death, in Liver (PMID 36328986)
- the compound results in increased negative regulation of autophagy, in Cell Line, Microglia (PMID 35099110)
- NLRP3 protein inhibits the reaction [the compound results in increased negative regulation of autophagy], in Cell Line, Microglia (PMID 35099110)
- 2'-hydroxyflavanone inhibits the reaction [the compound results in increased negative regulation of cell population proliferation], in RAW 264.7 Cells (PMID 32800949)
- 3-(2-hydroxy-4-(1,1-dimethylheptyl)phenyl)-4-(3-hydroxypropyl)cyclohexanol inhibits the reaction [[ridaifen-B co-treated with the compound] results in increased negative regulation of cell population proliferation], in RAW 264.7 Cells (PMID 29906493)
- BAP1 protein inhibits the reaction [the compound results in increased negative regulation of cell population proliferation], in Kidney Tubules, Epithelial Cells, Cell Line (PMID 37414201)
- Esculin inhibits the reaction [the compound results in increased negative regulation of cell population proliferation], in Lung, Cell Line, Transformed (PMID 39142713)
- iodopravadoline inhibits the reaction [[ridaifen-B co-treated with the compound] results in increased negative regulation of cell population proliferation], in RAW 264.7 Cells (PMID 29906493)
- the compound results in increased negative regulation of cell population proliferation, in RAW 264.7 Cells (PMID 32800949)
- the compound results in increased negative regulation of cell population proliferation, in Kidney Tubules, Epithelial Cells, Cell Line (PMID 37414201)
- the compound results in increased negative regulation of cell population proliferation, in Lung, Cell Line, Transformed (PMID 39142713)
- MAPK14 protein inhibits the reaction [Esculin inhibits the reaction [the compound results in increased negative regulation of cell population proliferation]], in Lung, Cell Line, Transformed (PMID 39142713)
- [ridaifen-B co-treated with the compound] results in increased negative regulation of cell population proliferation, in RAW 264.7 Cells (PMID 29906493)
- USP7 protein promotes the reaction [the compound results in increased negative regulation of cell population proliferation], in Lung, Cell Line, Transformed (PMID 39142713)
- liensinine inhibits the reaction [the compound results in increased negative regulation of glutathione peroxidase activity], in Liver (PMID 38692452)
- the compound results in increased negative regulation of glutathione peroxidase activity, in Liver (PMID 38692452)
- the compound results in increased negative regulation of glutathione peroxidase activity, in Kidney (PMID 38135199)
- malvidin inhibits the reaction [the compound results in increased negative regulation of glutathione peroxidase activity], in Kidney (PMID 38135199)
- Esculin inhibits the reaction [the compound results in increased negative regulation of inflammatory response], in Lung, Cell Line, Transformed (PMID 39142713)
- MAPK14 protein inhibits the reaction [Esculin inhibits the reaction [the compound results in increased negative regulation of inflammatory response]], in Lung, Cell Line, Transformed (PMID 39142713)
- the compound results in increased negative regulation of membrane potential, in Hippocampus, Neurons, Cell Line (PMID 36169195)
- palmatine inhibits the reaction [the compound results in increased negative regulation of membrane potential], in Hippocampus, Neurons, Cell Line (PMID 36169195)
- 2'-hydroxyflavanone inhibits the reaction [the compound results in increased negative regulation of mitochondrial membrane potential], in RAW 264.7 Cells (PMID 32800949)
- formononetin inhibits the reaction [the compound results in increased negative regulation of mitochondrial membrane potential], in Bone Marrow, Bone Marrow Cells, Macrophages, Cell Line, Tumor (PMID 39855309)
- the compound results in increased negative regulation of mitochondrial membrane potential, in RAW 264.7 Cells (PMID 32800949)
- the compound results in increased negative regulation of mitochondrial membrane potential, in Cell Line, Microglia (PMID 35099110)
- the compound results in increased negative regulation of mitochondrial membrane potential, in Bone Marrow, Bone Marrow Cells, Macrophages, Cell Line, Tumor (PMID 39855309)
- lycium barbarum polysaccharide inhibits the reaction [the compound results in increased negative regulation of mitochondrial membrane potential], in Cell Line, Microglia (PMID 35099110)
- the compound results in increased negative regulation of p38MAPK cascade, in RAW 264.7 Cells (PMID 28906110)
- Plant Oils inhibits the reaction [the compound results in increased negative regulation of p38MAPK cascade], in RAW 264.7 Cells (PMID 28906110)
- diallyl disulfide inhibits the reaction [[Ethanol co-treated with the compound] results in increased negative regulation of peptidyl-threonine phosphorylation], in Hepatocytes, Cell Line (PMID 35526736)
- [Ethanol co-treated with the compound] results in increased negative regulation of peptidyl-threonine phosphorylation, in Hepatocytes, Cell Line (PMID 35526736)
- [bisphenol A affects the susceptibility to [the compound co-treated with IFNG protein]] which results in increased negative regulation of phagocytosis, in Macrophages, Peritoneal, Cells, Cultured (PMID 29718165)
- [LLY-507 affects the susceptibility to [the compound co-treated with IFNG protein]] which results in increased negative regulation of phagocytosis, in Macrophages, Peritoneal, Cells, Cultured (PMID 29718165)
- [mono-(2-ethylhexyl)phthalate affects the reaction [the compound co-treated with IFNG protein]] which results in increased negative regulation of phagocytosis, in Macrophages, Peritoneal, Cells, Cultured (PMID 29718165)
- [SMYD2 mRNA affects the susceptibility to [the compound co-treated with IFNG protein]] which results in decreased negative regulation of phagocytosis, in Macrophages, Peritoneal, Cells, Cultured (PMID 29718165)
- 2-(4-morpholinyl)-8-phenyl-4H-1-benzopyran-4-one inhibits the reaction [Drugs, Chinese Herbal inhibits the reaction [the compound results in increased negative regulation of phosphatidylinositol 3-kinase activity]], in Neocortex (PMID 34874107)
- 2-(4-morpholinyl)-8-phenyl-4H-1-benzopyran-4-one inhibits the reaction [Drugs, Chinese Herbal inhibits the reaction [the compound results in increased negative regulation of phosphatidylinositol 3-kinase activity]], in Hippocampus (PMID 34874107)
- Donepezil inhibits the reaction [the compound results in increased negative regulation of phosphatidylinositol 3-kinase activity], in Neocortex (PMID 34874107)
- Drugs, Chinese Herbal inhibits the reaction [the compound results in increased negative regulation of phosphatidylinositol 3-kinase activity], in Neocortex (PMID 34874107)
- Drugs, Chinese Herbal inhibits the reaction [the compound results in increased negative regulation of phosphatidylinositol 3-kinase activity], in Hippocampus (PMID 34874107)
- the compound results in increased negative regulation of phosphatidylinositol 3-kinase activity, in Neocortex (PMID 34874107)
- the compound results in increased negative regulation of phosphatidylinositol 3-kinase activity, in Hippocampus (PMID 34874107)
- F3 protein promotes the reaction [[Monocrotaline co-treated with the compound] results in increased negative regulation of platelet formation], in Blood (PMID 22407844)
- [Monocrotaline co-treated with the compound] results in increased negative regulation of platelet formation, in Blood (PMID 22407844)
- 2-(4-morpholinyl)-8-phenyl-4H-1-benzopyran-4-one inhibits the reaction [Drugs, Chinese Herbal inhibits the reaction [the compound results in increased negative regulation of protein kinase B signaling]], in Neocortex (PMID 34874107)
- 2-(4-morpholinyl)-8-phenyl-4H-1-benzopyran-4-one inhibits the reaction [Drugs, Chinese Herbal inhibits the reaction [the compound results in increased negative regulation of protein kinase B signaling]], in Hippocampus (PMID 34874107)
- Donepezil inhibits the reaction [the compound results in increased negative regulation of protein kinase B signaling], in Neocortex (PMID 34874107)
- Donepezil inhibits the reaction [the compound results in increased negative regulation of protein kinase B signaling], in Hippocampus (PMID 34874107)
- Drugs, Chinese Herbal inhibits the reaction [the compound results in increased negative regulation of protein kinase B signaling], in Neocortex (PMID 34874107)
- Drugs, Chinese Herbal inhibits the reaction [the compound results in increased negative regulation of protein kinase B signaling], in Hippocampus (PMID 34874107)
- the compound results in increased negative regulation of protein kinase B signaling, in Neocortex (PMID 34874107)
- the compound results in increased negative regulation of protein kinase B signaling, in Hippocampus (PMID 34874107)
- 8-oxoberberine inhibits the reaction [[the compound co-treated with Galactosamine] results in increased negative regulation of superoxide dismutase activity], in Liver (PMID 35691465)
- Berberine inhibits the reaction [[the compound co-treated with Galactosamine] results in increased negative regulation of superoxide dismutase activity], in Liver (PMID 35691465)
- Hemin inhibits the reaction [[the compound co-treated with Galactosamine] results in increased negative regulation of superoxide dismutase activity], in Liver (PMID 35691465)
- kaempferol inhibits the reaction [the compound results in increased negative regulation of superoxide dismutase activity], in Lung (PMID 36243145)
- liensinine inhibits the reaction [the compound results in increased negative regulation of superoxide dismutase activity], in Liver (PMID 38692452)
- [the compound co-treated with Galactosamine] results in increased negative regulation of superoxide dismutase activity, in Liver (PMID 35691465)
- the compound promotes the reaction [Polystyrenes results in increased negative regulation of superoxide dismutase activity], in Spleen (PMID 35833596)
- the compound results in increased negative regulation of superoxide dismutase activity, in Lung (PMID 31804693, 36243145)
- the compound results in increased negative regulation of superoxide dismutase activity, in Spleen (PMID 35833596)
- the compound results in increased negative regulation of superoxide dismutase activity, in Liver (PMID 38692452)
- the compound results in increased negative regulation of superoxide dismutase activity, in Kidney (PMID 38135199)
- malvidin inhibits the reaction [the compound results in increased negative regulation of superoxide dismutase activity], in Kidney (PMID 38135199)
- Polystyrenes promotes the reaction [the compound results in increased negative regulation of superoxide dismutase activity], in Spleen (PMID 35833596)
- Silymarin inhibits the reaction [[the compound co-treated with Galactosamine] results in increased negative regulation of superoxide dismutase activity], in Liver (PMID 35691465)
- Zinc Oxide promotes the reaction [the compound results in increased negative regulation of superoxide dismutase activity], in Lung (PMID 31804693)
- zinc protoporphyrin inhibits the reaction [8-oxoberberine inhibits the reaction [[the compound co-treated with Galactosamine] results in increased negative regulation of superoxide dismutase activity]], in Liver (PMID 35691465)
- the compound promotes the reaction [Paraquat results in increased neuron death], in Substantia Nigra, Dopaminergic Neurons (PMID 32247534)
- [the compound results in increased neuron death] which results in decreased expression of TH protein, in Pars Compacta, Neuropil (PMID 29338785)
- LRRK2 protein affects the reaction [the compound promotes the reaction [Paraquat results in increased neuron death]], in Substantia Nigra, Dopaminergic Neurons (PMID 32247534)
- VCE-003 inhibits the reaction [the compound results in increased neuron death], in Pars Compacta, Neuropil (PMID 29338785)
- VCE-003 inhibits the reaction [[the compound results in increased neuron death] which results in decreased expression of TH protein], in Pars Compacta, Neuropil (PMID 29338785)
- Amifostine inhibits the reaction [the compound results in increased neutrophil extravasation], in Lung (PMID 19010997)
- Isoflurane inhibits the reaction [the compound results in increased neutrophil extravasation], in Lung (PMID 16508399)
- the compound results in increased neutrophil extravasation, in Lung (PMID 16508399, 19010997)
- the compound results in increased neutrophil extravasation, in Liver (PMID 15917999)
- Naltrexone inhibits the reaction [the compound results in increased neutrophil extravasation], in Liver (PMID 15917999)
- 3-(4-chlorophenylselanyl)-1-methyl-1H-indole inhibits the reaction [the compound affects neutrophil homeostasis], in Blood (PMID 33038329)
- Cannabidiol inhibits the reaction [the compound affects neutrophil homeostasis], in Cardiovascular System (PMID 32345916)
- the compound affects neutrophil homeostasis, in Cardiovascular System (PMID 32345916)
- the compound affects neutrophil homeostasis, in Blood (PMID 33038329)
- CRT 0066101 inhibits the reaction [the compound results in increased neutrophil migration], in Lung (PMID 37182445)
- CRT 0066101 inhibits the reaction [[the compound results in increased neutrophil migration] which results in increased expression of LY6G protein], in Lung (PMID 37182445)
- Dexamethasone inhibits the reaction [the compound results in increased neutrophil migration], in Lung (PMID 31860763)
- eriodictyol inhibits the reaction [the compound results in increased neutrophil migration], in Lung (PMID 31860763)
- goniothalamin inhibits the reaction [the compound results in increased neutrophil migration], in Lung (PMID 37477137)
- [the compound co-treated with Hexachlorocyclohexane] results in increased neutrophil migration, in Lung, Neutrophils (PMID 28177269)
- [the compound results in increased activity of MPO protein] which results in increased neutrophil migration, in Lung (PMID 37477137)
- the compound results in increased neutrophil migration, in Lung (PMID 31860763, 37182445, 37477137)
- the compound results in increased neutrophil migration, in Lung, Neutrophils (PMID 28177269)
- [the compound results in increased neutrophil migration] which results in increased expression of LY6G protein, in Lung (PMID 37182445)
- arctigenin inhibits the reaction [the compound results in increased NF-kappaB binding], in Macrophages (PMID 21048310)
- arctiin inhibits the reaction [the compound results in increased NF-kappaB binding], in Macrophages (PMID 21048310)
- helenalin inhibits the reaction [the compound results in increased NF-kappaB binding], in Macrophages (PMID 21048310)
- the compound results in increased NF-kappaB binding, in RAW 264.7 Cells (PMID 15748625)
- the compound results in increased NF-kappaB binding, in Macrophages (PMID 21048310)
- matairesinol inhibits the reaction [the compound results in increased NF-kappaB binding], in Macrophages (PMID 21048310)
- platycodin D inhibits the reaction [the compound results in increased NF-kappaB binding], in RAW 264.7 Cells (PMID 15748625)
- 3-O-beta-D-glucopyranosyl-spinasterol inhibits the reaction [the compound results in increased NIK/NF-kappaB signaling], in RAW 264.7 Cells (PMID 22595195)
- the compound results in increased NIK/NF-kappaB signaling, in RAW 264.7 Cells (PMID 22595195)
- 12-dehydrogingerdione inhibits the reaction [the compound results in increased nitric oxide biosynthetic process], in Monocytes, Cell Line, Tumor (PMID 23027684)
- 3,4-dihydroxybenzohydroxamic acid inhibits the reaction [the compound results in increased nitric oxide biosynthetic process], in Macrophages, Cell Line, Transformed (PMID 25843059)
- 4-methylbenzaldehyde analog inhibits the reaction [the compound results in increased nitric oxide biosynthetic process], in RAW 264.7 Cells (PMID 27569861)
- alternaramide inhibits the reaction [the compound results in increased nitric oxide biosynthetic process], in Macrophages, Cell Line (PMID 26620692)
- alternaramide inhibits the reaction [the compound results in increased nitric oxide biosynthetic process], in Brain, Cell Line, Transformed (PMID 26620692)
- amyrone inhibits the reaction [the compound results in increased nitric oxide biosynthetic process], in Serum (PMID 26271896)
- asarone inhibits the reaction [the compound results in increased nitric oxide biosynthetic process], in Microglia, Cell Line (PMID 25066769)
- aureusidin inhibits the reaction [the compound results in increased nitric oxide biosynthetic process], in RAW 264.7 Cells (PMID 31790703)
- boric acid inhibits the reaction [the compound results in increased nitric oxide biosynthetic process], in RAW 264.7 Cells (PMID 27206737)
- Cadmium Chloride inhibits the reaction [the compound results in increased nitric oxide biosynthetic process], in Macrophages, Cell Line (PMID 11031323)
- cadmium oxide inhibits the reaction [the compound results in increased nitric oxide biosynthetic process], in Macrophages, Cell Line (PMID 11031323)

Compound: Lipopolysaccharides (MeSH D008070)
